Caudate nucleus
Organism: Homo sapiens
Source: UniProt tissue, tissue

Members (77):
1. ADAM23, ADCY2, ANP32A, ATN1, ATXN2, B3GNT4, CACNA1H, CALY, CLDND1, CNTN4, CNTN5, CNTN6, DAOA, DGKB, DGKI, DHCR24, DNAJB6, DSCAML1, FILIP1, FOXP2, FTSJ1, GABBR2, GPR27, GPR55, GPRC5B, GRIN2C, GRM3, HCAR1, HCN1, HPSE2, HRH3, HSD17B6, HTR1B, HTR1D, HTR3B, HTR6, IL1RAPL1, ITM2C, KALRN, KCNAB1, KCND2, KCND3, KCNH3, KCNH4, KCNK1, KCNMB4, KISS1R, KMT2C, LRRC4C, MIR9-1HG
2. NGEF, NPBWR2, NPY2R, NR2E1, NRCAM, PCDH11X, PCDH11Y, PORCN, PUM1, PUM2, QRFPR, RGS20, RXFP3, RYR3, SATB2, SHC2, SHC3, SLC17A6, SLC22A3, SLC25A25, SLC29A4, SLC39A14, TAAR5, TDP1, TENM3, TSPOAP1, WNT2B